Pathway figure: Extrinsic coagulation cascade initiated by the tissue factor-coagulation factor VII pathway
Paper: Breast cancer phenotypes regulated by tissue factor-factor VII pathway: Possible therapeutic targets. Shiro Koizume, et al. World J Clin Oncol. 2014 Dec 10;5(5):908-920. PMC4259953, F1
Possible Homo sapiens genes, matched automatically to the figure's text: FGG, FGB, FGA

Caption: Extrinsic coagulation cascade initiated by the tissue factor-coagulation factor VII pathway. TF-fVIIa complex formation on the plasma membrane triggers an extrinsic coagulation cascade in response to injury. The TF-fVIIa complex located on the cell surface initiates the coagulation cascade by activating factor X via two different (coagulation factor IX-dependent or -independent) routes. This leads to fibrin deposition via the formation of thrombin. Blood coagulation completes by clot formation with other factors, such as platelets and red blood cells. FVII: Coagulation factor VII (fVII); TF: Tissue factor.
